# SdpR regulon

Organism: Bacillus subtilis subsp. subtilis str. 168
Source: RegPrecise 3
Regulator type: Transcription factor
Regulation mode: repressor
Size: 2 genes in 1 operons
Method: comparative genomics reconstruction; positions are relative to the first gene's start codon

Regulated operons:
Operon sdpR-sdpI
  Site: ATTTATACAAATATCTAAAT at -53 (score 6.2)
  sdpR (BSU33790): Transcriptional regulator of SdpC resistance operon
  sdpI (BSU33780): Integral membrane SdpC antitoxin

Biological process: Toxin-antitoxin system
Effector: SdpI, signal transduction protein
Regulator family: ArsR
Regulator locus tag: BSU33790
Regulog: SdpR - Bacillales
